Organism: Escherichia coli K-12 MG1655
EC: 1.97.1.-
Location: Cytoplasm
General function: Involved in [formate-C-acetyltransferase]-activating enzyme activity
Specific function: Activation of anaerobic ribonucleoside-triphosphate reductase under anaerobic conditions by generation of an organic free radical, using S-adenosylmethionine and reduced flavodoxin as cosubstrates to produce 5'-deoxy-adenosine

## Reactions
Cytidine triphosphate + 2 Flavodoxin reduced + 2 Hydrogen ion => dCTP + 2 flavodoxin semi oxidized + Water
Adenosine triphosphate + 2 Flavodoxin reduced + 2 Hydrogen ion => dATP + 2 flavodoxin semi oxidized + Water
2 Flavodoxin reduced + Guanosine triphosphate + 2 Hydrogen ion => dGTP + 2 flavodoxin semi oxidized + Water
2 Flavodoxin reduced + 2 Hydrogen ion + Uridine triphosphate => Deoxyuridine triphosphate + 2 flavodoxin semi oxidized + Water

## Metabolites
5'-Deoxyadenosine; Adenosine triphosphate; Cytidine triphosphate; dATP; dCTP; Deoxyuridine triphosphate; dGTP; Guanosine triphosphate; Hydrogen ion; L-Methionine; S-Adenosylmethionine; Uridine triphosphate; Water

## Gene Ontology
Component: cell part; cytoplasm; intracellular part
Function: 4 iron, 4 sulfur cluster binding; binding; catalytic activity; iron-sulfur cluster binding; metal cluster binding; oxidoreductase activity; [formate-C-acetyltransferase]-activating enzyme activity
Process: cellular metabolic process; metabolic process; oxidation reduction; oxygen and reactive oxygen species metabolic process

## References
PMID 9278503, PMID 7610040, PMID 16738553, PMID 7852304, PMID 10821845

Protein: Anaerobic ribonucleoside-triphosphate reductase-activating protein (nrdG, b4237, UniProt P0A9N8); also called Class III anaerobic ribonucleotide reductase small component